Pathway figure: Recent observations on the regulation of fetal metabolism by glucose
Paper: Recent observations on the regulation of fetal metabolism by glucose. William W Hay. J Physiol. 2006 Apr 1;572(Pt 1):17-24. PMC1779657, Figure 2
Text mining of the figure suggests these Homo sapiens genes: AKT1, AKT2, TSC2, TSC1, RHEB, EIF4E

Caption: Insulin, and to a lesser extent the IGFs, activate protein synthesis via a PI3 kinase → Akt → mTOR → p70S6k → 4EBP-1 → eIF4E signal transduction pathway, which can be inhibited at certain points by reduced molecular oxygen supply.
